Organism: Homo sapiens

Causal relations, from stimulus to outcome:
1. RUNX2 (Runt-related transcription factor 2) is a component of RUNX2/EP300 (complex).
  Evidence (PMID 12697832; Rattus norvegicus, ROS-17/2.8 cell): More interestingly, the bone-specific transcriptionfactor Runx2/Cbfa1 is present in the immunoprecipitated material, strongly indicating that in osteoblastic cells expressing OC, p300 and Runx2/Cbfa1 are components of the same nuclear protein complex.
2. DLX5 (Homeobox protein DLX-5) increases the expression of RUNX2 by transcriptional regulation (indirect).
  Evidence (PMID 22298955; Homo sapiens): Dlx5 can drive runx2 expression and osteogenic differentiation in developing cranial suture mesenchyme , indicat-ing that dlx5 can work as an upstream gene of runx2.
  Evidence (PMID 17335796; Homo sapiens): Dlx5 can drive runx2 expression and osteogenic differentiation in developing cranial suture mesenchyme.
3. DLX5 up-regulates Osteoblast_differentiation (phenotype) (indirect).
  Evidence (PMID 12000792; Mus musculus): In conclusion, Dlx5 and Dlx6 are dynamic regulators of mammalian development, which are absolutely required for proper craniofacial and skeletal development and which display overlapping genetic functions in all tissues in which they are expressed. In addition, they appear to act as essential regulators of chondrogenesis and osteogenesis.
4. RUNX2 increases the expression of RUNX2 by transcriptional regulation (indirect).
  Evidence (PMID 11331591; Mus musculus): Together, these results suggest that the inhibition of cbfa1 transcription by TGF-_ requires both the presence of CBFA1 and CBFA1 binding to the cbfa1 promoter.
5. RUNX2 up-regulates Osteoblast_differentiation (phenotype) (indirect).
  Evidence (PMID 9182762; Mus musculus): Osf2/cbfa1 as an osteoblast-specific transcription factor and as a regulator of osteoblast differentiation
6. RUNX2 increases the expression of BGLAP by transcriptional regulation (indirect).
  Evidence (PMID 9182762; Mus musculus, F9-12 cell, ROS-17/2.8 cell): Indeed, we identified Osf2/Cbfa1 binding sites in the promoter of four genes expressed only (the Osteocalcin genes) or highly (α1(I) collagen, Bsp, and Osteopontin) in osteoblasts. Each of these elements was able to bind Osf2/Cbfa1.
  Evidence (PMID 11331591; Homo sapiens): Tgf-beta inhibited the expression of the cbfa1 and osteocalcin genes, whose expression is controlled by cbfa1 in osteoblast-like cell lines. This inhibition was mediated by smad3, which interacts physically with cbfa1 and represses its transcriptional activity at the cbfa1-binding ose2 promoter sequence
7. RUNX2 up-regulates SP7 by transcriptional regulation (indirect).
  Evidence (PMID 16574347; Mus musculus): Osx promoter activity was up-regulated by 2 fold after Runx2 over-expression in ATDC5 cells. Osx Is Phosphorylated by p38 at Ser-73 and Ser-77
8. SP7 (Transcription factor Sp7) up-regulates Osteoblast_differentiation (phenotype) (indirect).
  Evidence (PMID 11792318; Mus musculus): Our results established that the novel transcription factor Osx is required for osteoblast differentiation and hence for bone formation.
9. SP7 increases the expression of BGLAP by transcriptional regulation (indirect).
  Evidence (PMID 11792318; Mus musculus, C3H10T1/2 cell, C2C12 cell): To test whether Osx could activate typical osteoblast genes, we transfected an Osx expressing vector into both C2C12 and C3H10T1/2 cells. Our results showed that Osx produced an induction of osteocalcin RNA in both cell types.
10. RUNX2/EP300 (complex: EP300, RUNX2) increases the expression of BGLAP by transcriptional regulation (indirect).
  Evidence (PMID 12697832; Rattus norvegicus, ROS-17/2.8 cell): In agreement with our studies in ROS 17/2.8 cells, coexpression of p300 and Runx2/Cbfa1 resulted in marked enhancement of the OC promoter activity, further indicating that both factors cooperate to stimulate this promoter.

Genes: BGLAP, DLX5, EP300, RUNX2, SP7

Pathway: Osteoblast: Osteocalcin transcriptional regulation
SIGNOR pathway: SIGNOR-OstCAL

Osteocalcin (BGLAP) is a major member of the noncollagenous protein family found associated with the mineralized matrix produced by osteocytes. Several observations suggest that BGLAP inhibits bone formation and it is currently considered as a marker of bone turnover. RUNX2, DLX5 and SP7 mediate Osteocalcin-2 transcriptional regulation.